cypermethrin
Neocaridina davidi, Comparative Toxicogenomics Database, MeSH C017160

Cypermethrin binds to protein:
- ECR (PMID 31549662)
